Reaction: N(6)-dimethylallyladenosine(37) in tRNA + (sulfur carrier)-SH + AH2 + 2 S-adenosyl-L-methionine = 2-methylsulfanyl-N(6)-dimethylallyladenosine(37) in tRNA + (sulfur carrier)-H + S-adenosyl-L-homocysteine + 5'-deoxyadenosine + A + L-methionine
Not balanced or not checked.

The same reaction in each source database:
- Rhea: N(6)-dimethylallyladenosine(37) in tRNA + (sulfur carrier)-SH + AH2 + 2 S-adenosyl-L-methionine = 2-methylsulfanyl-N(6)-dimethylallyladenosine(37) in tRNA + (sulfur carrier)-H + 5'-deoxyadenosine + L-methionine + A + S-adenosyl-L-homocysteine + 2 H(+)

Names: tRNA-2-methylthio-N(6)-dimethylallyladenosine synthase
EC numbers: 2.8.4.3 (tRNA-2-methylthio-N(6)-dimethylallyladenosine synthase)
Source identifiers: Rhea 37067
MetaNetX MNXR167258
